A human signalling or metabolic network element (an asterisk marks a variant)

## Definition
PRC2.1 == (EPOP+ELOB+ELOC),(LCOR,LCORL+CTBP1,CTBP2) -- H3 -> PRC2.2 -- H3K27me3 == cPRC1 -- H2AK119+UB

## Steps
(1) PRC2.1 ((EZH1+EZH2+SUZ12+EED+RBBP7+RBBP4)+(PHF1+MTF2+PHF19)) forms a complex with (EPOP+ELOB+ELOC),(LCOR,LCORL+CTBP1,CTBP2) ((EPOP+ELOB+ELOC), (LCOR, LCORL+CTBP1, CTBP2)).
(2) (EPOP+ELOB+ELOC),(LCOR,LCORL+CTBP1,CTBP2) binds H3 (H3C1, H3C2, H3-3A, H3-3B).
(3) H3 activates PRC2.2 ((EZH1+EZH2+SUZ12+EED+RBBP7+RBBP4)+(AEBP2+JARID2)).
(4) PRC2.2 binds H3K27me3 (H3C1, H3C2, H3-3A, H3-3B).
(5) H3K27me3 forms a complex with cPRC1 ((PCGF2, BMI1)+(RING1, RNF2)+(CBX2, CBX4, CBX6, CBX7, CBX8)+(SCMH1, SCML1, SCML2)+(PHC1+PHC2+PHC3)).
(6) cPRC1 binds H2AK119+UB ((H2AC1, H2AC4)+UBB).

## Genes
* EZH1; enhancer of zeste 1 polycomb repressive complex 2 subunit (GeneID 2145)
* EZH2; enhancer of zeste 2 polycomb repressive complex 2 subunit (GeneID 2146)
* SUZ12; SUZ12 polycomb repressive complex 2 subunit (GeneID 23512)
* EED; embryonic ectoderm development (GeneID 8726)
* RBBP7; RB binding protein 7, chromatin remodeling factor (GeneID 5931)
* RBBP4; RB binding protein 4, chromatin remodeling factor (GeneID 5928)
* PHF1; PHD finger protein 1 (GeneID 5252)
* MTF2; metal response element binding transcription factor 2 (GeneID 22823)
* PHF19; PHD finger protein 19 (GeneID 26147)
* EPOP; elongin BC and polycomb repressive complex 2 associated protein (GeneID 100170841)
* ELOB; elongin B (GeneID 6923)
* ELOC; elongin C (GeneID 6921)
* LCOR; ligand dependent nuclear receptor corepressor (GeneID 84458)
* LCORL; ligand dependent nuclear receptor corepressor like (GeneID 254251)
* CTBP1; C-terminal binding protein 1 (GeneID 1487)
* CTBP2; C-terminal binding protein 2 (GeneID 1488)
* H3C1; H3 clustered histone 1 (GeneID 8350)
* H3C2; H3 clustered histone 2 (GeneID 8358)
* H3-3A; H3.3 histone A (GeneID 3020)
* H3-3B; H3.3 histone B (GeneID 3021)
* AEBP2; AE binding protein 2 (GeneID 121536)
* JARID2; jumonji and AT-rich interaction domain containing 2 (GeneID 3720)
* PCGF2; polycomb group ring finger 2 (GeneID 7703)
* BMI1; BMI1 proto-oncogene, polycomb ring finger (GeneID 648)
* RING1; ring finger protein 1 (GeneID 6015)
* RNF2; ring finger protein 2 (GeneID 6045)
* CBX2; chromobox 2 (GeneID 84733)
* CBX4; chromobox 4 (GeneID 8535)
* CBX6; chromobox 6 (GeneID 23466)
* CBX7; chromobox 7 (GeneID 23492)
* CBX8; chromobox 8 (GeneID 57332)
* SCMH1; Scm polycomb group protein homolog 1 (GeneID 22955)
* SCML1; Scm polycomb group protein like 1 (GeneID 6322)
* SCML2; Scm polycomb group protein like 2 (GeneID 10389)
* PHC1; polyhomeotic homolog 1 (GeneID 1911)
* PHC2; polyhomeotic homolog 2 (GeneID 1912)
* PHC3; polyhomeotic homolog 3 (GeneID 80012)
* H2AC1; H2A clustered histone 1 (GeneID 221613)
* H2AC4; H2A clustered histone 4 (GeneID 8335)
* UBB; ubiquitin B (GeneID 7314)

This network is Gene silencing by methylation of H3K27 and ubiquitination of H2AK119.
KEGG network element N01577, Homo sapiens
Type: Reference

## Network maps
* Epigenetic regulation by Polycomb complexes (nt06523)

## References
* German B and Ellis L. Polycomb Directed Cell Fate Decisions in Development and Cancer. Epigenomes 6:epigenomes6030028 (2022) doi:10.3390/epigenomes6030028
* Healy E et al. PRC2.1 and PRC2.2 Synergize to Coordinate H3K27 Trimethylation. Mol Cell 76:437-452.e6 (2019) doi:10.1016/j.molcel.2019.08.012
* Chittock EC et al. Molecular architecture of polycomb repressive complexes. Biochem Soc Trans 45:193-205 (2017) doi:10.1042/BST20160173
* Geng Z and Gao Z. Mammalian PRC1 Complexes: Compositional Complexity and Diverse Molecular Mechanisms. Int J Mol Sci 21:ijms21228594 (2020) doi:10.3390/ijms21228594
